amphotericin B, deoxycholate drug combination
Homo sapiens, Comparative Toxicogenomics Database, MeSH C059765

Amphotericin B, deoxycholate drug combination results in increased expression of mRNA:
- CXCL8, IL33, TNF (PMID 28865757)

Effects on cell and tissue processes:
- amphotericin B, deoxycholate drug combination results in decreased cell adhesion, in A549 Cells (PMID 28865757)
- amphotericin B, deoxycholate drug combination results in increased cell death, in A549 Cells (PMID 28865757)
- amphotericin B, deoxycholate drug combination results in decreased cell population proliferation, in A549 Cells (PMID 28865757)
